Relations of Homo sapiens NCK1 in Comparative Toxicogenomics Database, through Pathway Commons
Pathway Commons computed the links between genes from records about chemicals. Many just mean that two genes share a chemical or a treatment in the cited papers.

NCK1 controls expression of ABCB1 [PMID 30381256]; NCK2 [PMID 30381256].
NCK1 has its expression controlled by SLIT2.
NCK1 is affected by (-)-epigallocatechin 3-gallate [PMID 22079256]; 14-Deoxy-11,12-didehydroandrographolide [PMID 22101062]; 2-methylcholine [PMID 21179406]; 4-hydroxynon-2-enal [PMID 12419474]; 5-aza-2'-deoxycytidine [PMID 20678512]; FR900359 [PMID 37730182]; N(alpha)-methyl-L-tryptophan [PMID 31054353]; all-trans-retinoic acid [PMID 15498508]; aristolochic acid A [PMID 30381256, 33212167]; benzo[a]pyrene [PMID 27901495, 32717239]; benzo[a]pyrene diol epoxide I [PMID 19150397]; bisphenol A [PMID 20678512]; caffeine [PMID 35688186]; cyclosporin A [PMID 20106945, 25562108]; deguelin [PMID 33512557]; dicrotophos [PMID 28302478]; ethanol [PMID 29432896]; irinotecan [PMID 15956246]; ivermectin [PMID 32959892]; methotrexate [PMID 17400583]; methyl methanesulfonate [PMID 23649840]; methylmercury chloride [PMID 28001369]; phenobarbital [PMID 19159669]; phenylmercury acetate [PMID 26272509]; piroxicam [PMID 21858171].
NCK1 is affected by potassium chromate [PMID 22079256]; rotenone [PMID 33512557]; sodium arsenite [PMID 12016162]; tamibarotene [PMID 15498508]; trichostatin A [PMID 20678512]; valproic acid [PMID 26272509, 29154799]; zoledronic acid [PMID 24714768].